Landomycin H (cpd19946) in ModelSEED biochemistry

formula C25H24O8, charge 0, mass 452.0; SMILES Cc1cc(O)c2c(c1)C[C@@H](O)C1=C2C(=O)c2cccc(O[C@H]3C[C@@H](O)[C@H](O)[C@@H](C)O3)c2C1=O; InChIKey KQMFSFYTGVMRPL-PJLSVRSMSA-N

KEGG C18683

Formed in:
- 11-Deoxylandomycinone => Landomycin H (rxn16188)
Consumed in:
- Landomycin H => 8-D-Olivosyl-landomycin (rxn16198)